# PICALM (phosphatidylinositol binding clathrin assembly protein)

Organism: Homo sapiens
Source: CollecTRI2
Regulator class: candidate transcription cofactor
Content: signed links from curated resources and from text mining of abstracts (ExTRI2); counts in brackets are statements of an increase or a decrease

Activated targets (5):
- BACE1 (beta-secretase 1): ExTRI2; PMID 27430330
- CEBPA (CCAAT enhancer binding protein alpha): ExTRI2; PMID 31141090
- APP (amyloid beta precursor protein): ExTRI2 (9 up, 1 down); PMID 27466196, 22539346, 31300465, 23954523, 24577224, 36552141, 32436237, 22917148 and 2 more
- MAPK8 (mitogen-activated protein kinase 8): ExTRI2; PMID 35501863
- MAPK1 (mitogen-activated protein kinase 1): ExTRI2; PMID 35501863

Repressed targets (4):
- FHL2 (four and a half LIM domains 2): ExTRI2; PMID 22829078
- LDLR (low density lipoprotein receptor): ExTRI2; PMID 26075887
- MAPT (microtubule associated protein tau): ExTRI2; PMID 36552141, 31925534, 36552756
- TFRC (transferrin receptor): ExTRI2; PMID 22952941, 25552701

Targets with no sign in the literature, given a positive sign by the database's default rules (8):
- VAMP2 (vesicle associated membrane protein 2): ExTRI2; PMID 21221849
- CTSD (cathepsin D): ExTRI2; PMID 34311200
- NOS3 (nitric oxide synthase 3): ExTRI2; PMID 29658231
- GRIA2 (glutamate ionotropic receptor AMPA type subunit 2): ExTRI2; PMID 21221849
- PIM1 (Pim-1 proto-oncogene, serine/threonine kinase): ExTRI2; PMID 21706055
- HOXA9 (homeobox A9): ExTRI2; PMID 16518848
- ASS1 (argininosuccinate synthase 1): ExTRI2; PMID 31925534
- CREBBP (CREB binding lysine acetyltransferase): ExTRI2; PMID 21706055
